# hydroxycinnamate reductase subunit A
KEGG ortholog K29168
Symbol: hcrA, crdA
